2-(2,4-dihydroxy-6-methylbenzoyl)benzene-1,3,5-triol (cpd32055) in ModelSEED biochemistry

formula C14H12O6, charge 0, mass 276.245; SMILES Cc1cc(O)cc(O)c1C(=O)c1c(O)cc(O)cc1O; InChIKey KKACYWFPFLWVTP-UHFFFAOYSA-N

MetaCyc CPD-17791

Formed in:
- H+ + CPD-17794 <=> ACP + 2-(2,4-dihydroxy-6-methylbenzoyl)benzene-1,3,5-triol (rxn47616)
Consumed in:
- 2-(2,4-dihydroxy-6-methylbenzoyl)benzene-1,3,5-triol => H2O + 2 H+ + Norlichexanthone (rxn41659)
- S-Adenosyl-L-methionine + 2-(2,4-dihydroxy-6-methylbenzoyl)benzene-1,3,5-triol <=> S-Adenosyl-homocysteine + H+ + griseophenone D (rxn43969)